Type: peptide

Targets:
- SST1 receptor [SSTR1] (agonist, full agonist; pKi 7.4; human; PMID 7988476)
- SST2 receptor [Sstr2] (agonist, full agonist; pIC50 10.0-11.7; mouse; PMID 8100350, 8769370)
- SST2 receptor [SSTR2] (agonist, full agonist; pKi 8.4; human; PMID 7988476)
- SST3 receptor [Sstr3] (agonist, full agonist; pIC50 7.0; mouse; PMID 8100350)
- SST3 receptor [SSTR3] (agonist, full agonist; pKi 8.0; human; PMID 7988476)

Ligand: NC 4-28B